Pathway figure: Autophagy fights disease through cellular self-digestion
Paper: Autophagy fights disease through cellular self-digestion. Noboru Mizushima, et al. Nature. 2008 Feb 28;451(7182):1069-1075. PMC2670399, F2
Candidate Homo sapiens genes, from OCR of the figure and alias matching: PIK3R4, RORC, PIK3R5, BCL2, PIK3R6, RPS6KB2, PIK3CB, PIK3R3, PIK3CA, RPS6KB1, PIK3CG, PIK3CD

Caption: Macroautophagy occurs at a basal level and can be induced in response to environmental signals including nutrients and hormones, and also microbial pathogens. The best-characterized regulatory pathway includes a class I PI3K and TOR, which act to inhibit autophagy, although the mechanism is not known. A class III PI3K is needed for activation of autophagy. TOR activity is probably regulated in part through feedback loops to prevent insufficient or excessive autophagy. For example, p70S6 kinase is a substrate of TOR that may act to limit TOR activity, ensuring basal levels of autophagy that are critical for homeostasis. Proteins in green and pink are stimulatory and inhibitory for autophagy, respectively. Dashed lines indicate possible regulatory effects.
